References for The DUF805 or PF05656 (DUF805) Family (TC 9.B.24)
============================================================

Bhasin A., Chaston JM. and Goodrich-Blair H. (2012). Mutational Analyses Reveal Overall Topology and Functional Regions of NilB, a Bacterial Outer Membrane Protein Required for Host Association in a Model of Animal-Microbe Mutualism. J Bacteriol. 194(7):1763-76.
Eren, E., J. Vijayaraghavan, J. Liu, B.R. Cheneke, D.S. Touw, B.W. Lepore, M. Indic, L. Movileanu, and B. van den Berg. (2012). Substrate specificity within a family of outer membrane carboxylate channels. PLoS Biol 10: e1001242.